MNXR153889: 2-methylbutanoyl-CoA acyl-carrier-protein transferase

Reaction: 2-methylbutyryl-ACP + CoA = (2S)-2-methylbutanoyl-CoA + acyl carrier protein
Not balanced or not checked.

The same reaction in each source database:
- BiGG 2MACPT (2-methylbutanoyl-CoA acyl-carrier-protein transferase): Coenzyme A + 2-methylbutyryl-ACP = Acyl carrier protein + 2-Methylbutanoyl-CoA
